Bhattacharya2011_UreaCycle (BioModels MODEL0318212660)

This model is from the article:
Time Scale Simulation of Vmax of Urea Cycle Enzymes.
Pradip Bhattacharya, Alok Srivastava, Sarbashish Das, Samiyadeep Nandi, Ganeshan Tamil, Ashutosh Viswabandhu, HemantaKwashua, Rabi Yadav Lokesh Nigam, Anmol Khan, Chetna Singh, Arvind Mer, Vikram Sinha, Rehan Mohommad, Candida Vaz, R.N. Rai, D.K. Lobyal, International Journal of Evolution Equations 2011; 5(4); URL
Abstract:
The objective of this study was to initialize the time-scale simulation of urea cycle enzymes based on the very limited amount of experimental data. As a model example, Vmax of each four enzymes was simulated with varying time for some organisms. These results indicated that the values of Vmax of time-scale simulation of all four enzymatic reactions of urea cycle were very close to 0.09-0.4, and were comparable (deviation ≤0.01-0.1) for steady state kinetic measurements. Enzymes of several organisms were included in this study protocol.
Note: The author submitted the model twice accidently. This model is identical to MODEL0318407497


Species
- Node1: initial 0
- Node2: initial 0
- Node3: initial 0
- Node4: initial 0
- Node6: initial 0
- Node7: initial 0
- Node8: initial 0
- Node9: initial 0
- Node10: initial 0
- Node11: initial 0
- Node12: initial 0
- Node13: initial 0
- Node14: initial 0
- Node15: initial 0
- Node0: initial 0; fixed

Reactions
1. J1: Node1 <=> Node2
   rate = J1_Vmax / J1_Km1 * (Node1 - Node2 / J1_Keq) / (1 + Node1 / J1_Km1 + Node2 / J1_Km2)
2. J2: Node2 <=> Node3
   rate = J2_Vmax / J2_Km1 * (Node2 - Node3 / J2_Keq) / (1 + Node2 / J2_Km1 + Node3 / J2_Km2)
3. J3: Node4 <=> Node3
   rate = J4_Vmax / J4_Km1 * (Node4 - Node3 / J4_Keq) / (1 + Node4 / J4_Km1 + Node3 / J4_Km2)
4. J4: Node1 <=> Node4
   rate = J4_Vmax / J4_Km1 * (Node1 - Node4 / J4_Keq) / (1 + Node1 / J4_Km1 + Node4 / J4_Km2)
5. J5: Node2 => Node1
   rate = J5_k * Node2
6. J6: Node3 => Node2
   rate = J6_k * Node3
7. J7: Node3 => Node4
   rate = J7_k * Node3
8. J8: Node4 => Node1
   rate = J8_k * Node4
9. J9: Node14 => Node14
   rate = J9_k * Node14
10. J10: Node14 => Node14
   rate = J10_k * Node14
11. J11: Node14 => Node14
   rate = J11_k * Node14
12. J12: Node14 => Node14
   rate = J12_k * Node14
13. J13: Node14 => Node14
   rate = J13_k * Node14
14. J14: Node14 => Node14
   rate = J14_k * Node14
15. J15: Node14 => Node14
   rate = J15_k * Node14
16. J16: Node13 => Node13
   rate = J16_k * Node13
17. J17: Node13 => Node13
   rate = J17_k * Node13
18. J18: Node12 => Node12
   rate = J18_k * Node12
19. J19: Node12 => Node12
   rate = J19_k * Node12
20. J20: Node9 => Node9
   rate = J20_k * Node9
21. J21: Node9 => Node9
   rate = J21_k * Node9
22. J22: Node9 => Node9
   rate = J22_k * Node9
23. J23: Node9 => Node9
   rate = J23_k * Node9
24. J24: Node9 => Node9
   rate = J24_k * Node9
25. J25: Node9 => Node9
   rate = J25_k * Node9
26. J26: Node9 => Node9
   rate = J26_k * Node9
27. J27: Node9 => Node9
   rate = J27_k * Node9
28. J28: Node9 => Node9
   rate = J28_k * Node9
29. J29: Node15 => Node9
   rate = J29_k * Node15
30. J30: Node6 => Node13
   rate = J30_k * Node6
31. J31: Node8 => Node13
   rate = J31_k * Node8
32. J32: Node7 => Node15
   rate = J32_k * Node7
33. J33: Node3 => Node14
   rate = J33_k * Node3
34. J34: Node15 => Node4
   rate = J34_k * Node15
35. J35: Node15 => Node1
   rate = J35_k * Node15
36. J36: Node14 => Node4
   rate = J36_k * Node14
37. J37: Node13 => Node3
   rate = J37_k * Node13
38. J38: Node13 => Node2
   rate = J38_k * Node13
39. J39: Node12 => Node1
   rate = J39_k * Node12
40. J40: Node12 => Node2
   rate = J40_k * Node12
41. J41: Node0 => Node12
   rate = J41_k * Node0

Parameters
J0_J0_k = 0.1; J1_J1_k = 0.1; J2_J2_k = 0.1; J3_J3_k = 0.1; J4_J4_k = 0.1; J5_J5_k = 0.1; J1_Vmax = 1392.86; J1_Km1 = 8.1e-05; J1_Keq = 1e-05; J1_Km2 = 0.0009; J2_Vmax = 3.621; J2_Km1 = 5e-05
J2_Keq = 0.0032; J2_Km2 = 1e-05; J5_k = 0.1; J6_k = 0.1; J7_k = 0.1; J8_k = 0.1; J9_k = 0.1; J10_k = 0.1; J11_k = 0.1; J12_k = 0.1; J13_k = 0.1; J14_k = 0.1
J15_k = 0.1; J16_k = 0.1; J17_k = 0.1; J18_k = 0.1; J19_k = 0.1; J20_k = 0.1; J21_k = 0.1; J22_k = 0.1; J23_k = 0.1; J24_k = 0.1; J25_k = 0.1; J26_k = 0.1
J27_k = 0.1; J28_k = 0.1; J29_k = 0.1; J30_k = 0.1; J31_k = 0.1; J32_k = 0.1; J33_k = 0.1; J34_k = 0.1; J35_k = 0.1; J36_k = 0.1; J37_k = 0.1; J38_k = 0.1
J39_k = 0.1; J40_k = 0.1; J41_k = 0.1; J4_Vmax = 0.1; J4_Km1 = 0.1; J4_Keq = 0.1; J4_Km2 = 0.1